Pathway figure: Alzheimer’s disease (AD) is a neurodegenerative condition that worsens over time and affects the brain’s cholinergic function, leading to oxidative stress in the brain, which is largely seen in AD patients
Paper: Trazodone modulates behavioral alterations in scopolamine-induced cognitive deficit by targeting brain-derived neurotropic factor and cAMP response element-binding protein signaling. Prashant Dhaka, et al. Front Cell Neurosci. 2026 Jan 02;19(NA). PMC12807915, F0

Caption: Alzheimer’s disease (AD) is a neurodegenerative condition that worsens over time and affects the brain’s cholinergic function, leading to oxidative stress in the brain, which is largely seen in AD patients. By interfering with cholinergic transmission in the central nervous system (CNS), the tropane alkaloid medication scopolamine (scop) demonstrated competitive antagonism within muscarinic acetylcholine receptors (mAChRs). The scopolamine injection causes dysregulation of the cholinergic neuronal pathway and memory circuits in the CNS. In addition, it lowers the expression of BDNF and cAMP-response element-binding (CREB) in the CNS. Therefore, BDNF and CREB may operate as innovative therapies to address memory pathological conditions and neurodegenerative illnesses like AD, the hippocampal proteins BDNF and CREB are crucial for developing long-term memory
